MNXR152233: (5Z,9E,14Z)-(8xi,11R,12S)-11,12-Epoxy-8-hydroxyicosa-5,9,14-trienoate hydrolase

Reaction: (5Z,9E,14Z)-(8xi,11xi,12S)-8,11,12-trihydroxyicosa-5,9,14-trienoate (MNXM737893) = (5Z,9E,14Z)-(8xi,11R,12S)-11,12-epoxy-8-hydroxyicosa-5,9,14-trienoate (MNXM739666) + H2O (WATER)
Mass and charge balanced.
Compounds:
- (5Z,9E,14Z)-(8xi,11xi,12S)-8,11,12-trihydroxyicosa-5,9,14-trienoate (MNXM737893; chebi:57448), C20H33O5, charge -1, SMILES CCCCC/C=C\C[C@@H](O)C(O)/C=C/C(O)C/C=C\CCCC(=O)[O-]
- (5Z,9E,14Z)-(8xi,11R,12S)-11,12-epoxy-8-hydroxyicosa-5,9,14-trienoate (MNXM739666; chebi:57449), C20H31O4, charge -1, SMILES CCCCC/C=C\C[C@@H]1O[C@@H]1/C=C/C(O)C/C=C\CCCC(=O)[O-]
- H2O (WATER; mnx:WATER), H2O, charge 0, SMILES [H]O[H]
EC numbers: 3.3.2.7 (hepoxilin-epoxide hydrolase)

The same reaction in each source database:
- MetaCyc HEPOXILIN-EPOXIDE-HYDROLASE-RXN: H2O + (5Z,9E,14Z)-(8xi,11R,12S)-11,12-epoxy-8-hydroxyicosa-5,9,14-trienoate => trioxilin A3
- Rhea 16665: (5Z,9E,14Z)-(8xi,11R,12S)-11,12-epoxy-8-hydroxyicosa-5,9,14-trienoate + H2O = (5Z,9E,14Z)-(8xi,11xi,12S)-8,11,12-trihydroxyicosa-5,9,14-trienoate
- ModelSEED rxn03161 ((5Z,9E,14Z)-(8xi,11R,12S)-11,12-Epoxy-8-hydroxyicosa-5,9,14-trienoate hydrolase; (5Z,9E,14Z)-(8xi,11R,12S)-11,12-Epoxy-8-hydroxyicosa-5,9,14-; (5Z,9E,14Z)-(8xi,11R,12S)-11,12-epoxy-8-hydroxyicosa-5,9,14-trienoate hydrolase; R04609; hepoxilin A3 hydrolase; hepoxilin epoxide hydrolase; hepoxilin-epoxide hydrolase; hepoxylin hydrolase; trienoate hydrolase): H2O + Hepoxilin A3 = Trioxilin A3
- VMH RE3519C: Water + (5Z,9E,14Z)-(8xi,11R,12S)-11,12-epoxy-8-hydroxyicosa-5,9,14-trienoate => (5Z,9E,12S,14Z)-8,11,12-trihydroxyicosa-5,9,14-trienoate
- VMH RE3519R: Water + (5Z,9E,14Z)-(8xi,11R,12S)-11,12-epoxy-8-hydroxyicosa-5,9,14-trienoate => (5Z,9E,12S,14Z)-8,11,12-trihydroxyicosa-5,9,14-trienoate
- VMH RE3519X: Water + (5Z,9E,14Z)-(8xi,11R,12S)-11,12-epoxy-8-hydroxyicosa-5,9,14-trienoate => (5Z,9E,12S,14Z)-8,11,12-trihydroxyicosa-5,9,14-trienoate
